Phenylacetic acid degradation protein paaB (paaB, b1389, UniProt P76078)

Organism: Escherichia coli K-12 MG1655
General function: Secondary metabolites biosynthesis, transport and catabolism
Specific function: May be part of a multicomponent oxygenase involved in phenylacetyl-CoA hydroxylation

Reactions:
Phenylacetyl-CoA + Oxygen + NADPH + Hydrogen ion <=> 2-(1,2-Epoxy-1,2-dihydrophenyl)acetyl-CoA + Water + NADP

Metabolites:
2-(1,2-Epoxy-1,2-dihydrophenyl)acetyl-CoA; Hydrogen ion; NADP; NADPH; Oxygen; Phenylacetyl-CoA; Water

References:
PMID 9278503, PMID 10766858, PMID 9748275, PMID 16738553